A KEGG ortholog group

Functional classification:
  KEGG Orthology (KO) > Brite Hierarchies > Protein families: signaling and cellular processes > G protein-coupled receptors
  G protein-coupled receptors > Rhodopsin family > Vision > Opsin

The ortholog described above: G0-opsin
KEGG ortholog K08385
Symbol: OPN5

Genes in model organisms:
  Homo sapiens (human): OPN5
  Mus musculus (house mouse): Opn5
  Rattus norvegicus (rat): Opn5
  Danio rerio (zebrafish): opn7d, opn7b, opn7c, opn5, opn7a

Cross-references:
  GO: 0008020

References:
  Tarttelin EE et al. Neuropsin (Opn5): a novel opsin identified in mammalian neural tissue. FEBS Lett 554:410-6 (2003) PMID:14623103
